Complex: SNARE complex (Stx4, Napa, Vamp3, Nsf, Vamp2)
Organism: Rattus norvegicus
Source: CORUM 5.0

Subunits:
1. Napa
2. Nsf
3. Stx4
4. Vamp2
5. Vamp3